# hsa-miR-221-5p

Organism: Homo sapiens
Source: DIANA-TarBase

Experimentally supported targets (586):
ABHD2, ACAP2, ACTB, ACVRL1, ADM, ADNP, AFAP1, AFF4, AHCY, AHNAK, AKAP12, AKIRIN1, ALDH1A1, AMOTL1, AMOTL2, ANXA11, ANXA5, AP1B1, AP1G1, AP2M1, AP3D1, APBB1, APH1A, ARF6, ARFGEF3,
ARHGAP35, ARHGDIA, ARHGEF10L, ARID1A, ARID1B, ARPC4, ARPC5, ARRB1, ASAP1, ASAP2, ASB6, ASXL2, ATF4, ATG2B, ATN1, ATP2B4, ATP6AP1, ATP6V0D1, ATXN7L3, AXL, B4GALT1, BAG1, BAG3, BCAR3, BCL2L1,
BLCAP, BRD2, BRMS1L, BRPF3, BSG, BTBD6, C18orf32, C1QTNF5, C8orf58, CACNA1A, CANT1, CAPN1, CAPNS1, CASC3, CBS, CC2D1B, CCND1, CCT7, CD93, CDC20, CDC42EP2, CDC42EP4, CDH23, CDH4, CDK12,
CDK16, CENPB, CERCAM, CHD3, CHD4, CHST11, CIC, CLNS1A, CLSTN1, CLUH, CNN3, CNOT10, CNTNAP1, COL13A1, COL5A2, COLGALT1, COMMD5, COPG1, COPS3, COPS7A, CPNE1, CPSF1, CREB5, CRIM1, CRYBG1,
CSNK1G1, CSNK1G2, CSRNP1, CTCF, CTDSPL, CTNND1, CTTNBP2NL, CYB5D1, DCPS, DCTN1, DDA1, DEDD, DEF8, DEPP1, DHCR24, DIAPH2, DIPK2B, DIS3, DNAJA1, DNAJC5, DNM2, DNMBP, DNPH1, DOCK4, DPF2,
DRAP1, DST, DYNC1H1, DYNC1LI2, DYSF, ECE1, EDC4, EEIG1, EFNA1, EGLN1, EGLN2, EHD4, EIF3A, ELAVL1, ELK4, EP300, EPSTI1, ERAL1, ERGIC3, ETV3, EZR, F2R, FADD, FADS2, FAM168B,
FAM50A, FBLIM1, FBXO31, FCSK, FDFT1, FERMT3, FGFRL1, FHL2, FKBP1A, FKBP4, FLCN, FLII, FLNB, FLNC, FNIP1, FOXC2, FOXK1, FOXK2, FOXO1, FRY, FURIN, FUT8, FZD5, FZR1, G3BP2,
GAPDH, GATA2, GBF1, GCDH, GCN1, GFPT1, GGA1, GLRA3, GNG12, GOLGA3, GORASP2, GPAT4, GRAMD1A, GRN, GSN, GSPT1, GSPT2, GSTK1, GTPBP2, H4C16, H4C4, H4C6, HCFC1, HDAC6, HDGFL2,
HDLBP, HECW2, HIF1AN, HLA-B, HMGCS1, HNRNPF, HNRNPLL, HOMEZ, HSF1, HSPA8, ID3, IFITM2, IGF2, IGF2BP1, IGF2BP2, IGFBP4, IL1A, IL1R1, ILKAP, INTS14, IPO9, IRF2BP2, ITGB3, ITGB5, JAK1,
JAM3, KANSL3, KATNAL1, KATNB1, KCTD21, KCTD3, KDM5A, KDM6B, KHNYN, KIF23, KIF3B, KLF13, KMT2B, KRT19, KTN1, KXD1, LAMA5, LAMC1, LARS1, LASP1, LDLR, LDOC1, LHX4-AS1, LIF, LIPG,
LMNA, LMNB1, LONP2, LRATD2, LRP1, LRP10, LRP11, LRP3, LRRC41, LRRC8C, LTA4H, LTAP1, MACF1, MAGED1, MAML3, MAP1B, MAP2K1, MAP3K11, MAP3K3, MAP4, MAPKAP1, MARCHF8, MARCKS, MARS1, MATR3,
MAVS, MBD3, MBTPS1, MCAM, MCFD2, MCM5, MCM7, MED1, MFNG, MGAT1, MGAT5, MGLL, MLLT10, MMP2, MORF4L2, MPG, MRPL30, MRPS18A, MTMR6, MVP, MYC, MYH10, MYO10, MYO1D, NADK,
NAV2, NBEAL2, NBR1, NCKAP5L, NCSTN, NDST1, NDUFB10, NDUFS7, NECAP2, NF2, NFAT5, NFIC, NFIX, NHLRC3, NHSL2, NLRP1, NMT2, NNT, NOL6, NOTCH2, NPAS2, NR2C2, NR2F2, NR2F6, NRP1,
NRP2, NSD2, NT5DC1, NUDT3, NUMA1, NUMBL, NUP205, NXF1, NYAP1, NYNRIN, OAF, ODC1, OGDH, OTUD7B, PABPC1, PAPOLA, PARD6G-AS1, PARVA, PCBP1, PCDH1, PCM1, PDE4B, PDE4D, PDHA1, PDZRN4,
PEAR1, PECAM1, PEG10, PEPD, PEX3, PFN2, PHC1, PHC3, PHF21A, PI4KB, PICALM, PIH1D1, PIK3C2B, PIKFYVE, PIM2, PIP4K2B, PIP5K1C, PLCG2, PLEC, PLEKHG2, PLEKHJ1, PLEKHO2, PLS3, PLXND1, PML,
PMM2, PNMA1, PNPLA6, POLR1B, POLR2A, POLR2E, PPM1D, PPM1F, PPP1R16B, PRDM11, PREX1, PRKCSH, PRKCZ, PRMT2IP, PRNP, PRPF6, PRPF8, PRPSAP1, PRR13, PRRC2A, PRRC2B, PRRX1, PRXL2A, PSAP, PSMD2,
PSME3IP1, PTP4A1, PTP4A2, PTPA, PTPN1, PTPRF, PWP1, PWP2, PXDN, PYCR1, RAB11B, RAB1B, RAB8A, RABGAP1, RALGAPA2, RALY, RAVER1, RBM10, RBM12, RBM14, RBMS2, RCAN1, REXO2, RGMB, RHOT1,
RNF130, RNF19A, RP1-130H16.18, RP11-385D13.1, RPL13A, RPL15, RPL18, RPL32, RPS9, RPTOR, RRAGD, RTCB, RTF1, RUSC1, RXRG, SACS, SAE1, SARS1, SATB2, SCAF8, SCAP, SCARB1, SCD, SDHA, SEC14L1,
SEC16A, SEC24A, SEC24C, SEC24D, SEC31A, SELENON, SEMA6B, SEPTIN7, SF1, SF3A1, SH3BP5, SHISA5, SHMT2, SKI, SLC25A23, SLC27A3, SLC29A1, SLC30A9, SLC31A1, SLC35B2, SLC35F6, SLC44A2, SMAD4, SMAGP, SMARCC2,
SMARCD1, SMU1, SNRNP40, SNX27, SOD2, SON, SOX13, SP3, SPARC, SPATS2L, SPC24, SPOCK1, SPOP, SPTAN1, SRC, SRCAP, SREBF2, SRGAP2, SRRM2, SRSF11, SRSF4, SSBP4, SSRP1, ST6GAL1, ST6GALNAC6,
STAB1, STK25, STK35, SUCLG1, SYMPK, SYNE2, SYNJ2, SYNPO, SZRD1, TACC1, TANC1, TAOK1, TBL1XR1, TCF19, TCF7L1, TCF7L2, TENT4A, TET3, TEX261, TGFA, TGFB1I1, THOP1, TINAGL1, TK1, TLE5,
TLK1, TLN1, TLR10, TMCC3, TMEM115, TMEM131L, TMEM165, TMEM43, TNRC6B, TOB2, TP53I3, TPCN2, TPR, TRAK2, TRIM28, TRIO, TRPC4AP, TRRAP, TSLIG3A, TSPAN18, TTC1, TTC28, TTYH3, TUBA1B, TWIST2,
TXLNA, UBAP1, UBE2G1, UBR4, UCHL5, UGCG, UIMC1, ULK1, UPF1, UROD, USP22, USP34, USP36, VASH1, VCL, VCP, VPS51, VWF, WASF2, WBP11, WFS1, WIZ, WWTR1, XAB2, XPO6,
YWHAH, ZC3H11A, ZER1, ZFP36L1, ZMIZ1, ZNF521, ZNF609, ZNF618, ZNFX1, ZNHIT1, ZZEF1
